tyrosine metabolism (BRENDA pathway; reactions matched in BKMS-react)

1. L-tyrosine + 2-oxoglutarate = 4-hydroxyphenylpyruvate + L-glutamate
   enzyme: aspartate transaminase (EC 2.6.1.1) [Homo sapiens GOT1L1, GOT1, GOT2; Mus musculus Got1l1, Got1, Got2; Saccharomyces cerevisiae S288C AAT2, AAT1; Escherichia coli K-12 aspC; Arabidopsis thaliana ASP1, ASP2, ASP3, ASP4, ASP5, PAT; Bacillus subtilis subsp. subtilis str. 168 aspB, yhdR]; alanine transaminase (EC 2.6.1.2) [Homo sapiens GPT, GPT2; Mus musculus Gpt, Gpt2; Saccharomyces cerevisiae S288C ALT1; Escherichia coli K-12 alaA, alaC; Arabidopsis thaliana ALAAT1, ALAAT2, GGAT1, GGAT2]; diiodotyrosine transaminase (EC 2.6.1.24); tryptophan transaminase (EC 2.6.1.27) [Arabidopsis thaliana ISS1, TAA1, TAR1, TAR2]; 2-aminoadipate transaminase (EC 2.6.1.39) [Homo sapiens AADAT; Mus musculus Aadat; Saccharomyces cerevisiae S288C ARO8]; branched-chain-amino-acid transaminase (EC 2.6.1.42) [Homo sapiens BCAT1, BCAT2; Mus musculus Bcat1, Bcat2; Saccharomyces cerevisiae S288C BAT1, BAT2; Escherichia coli K-12 ilvE; Arabidopsis thaliana BCAT1, BCAT2, BCAT3, BCAT5, BCAT6; Bacillus subtilis subsp. subtilis str. 168 ilvE, ilvK]; dihydroxyphenylalanine transaminase (EC 2.6.1.49); tyrosine transaminase (EC 2.6.1.5) [Homo sapiens TAT; Mus musculus Tat; Arabidopsis thaliana ISS1, TAT]; aromatic-amino-acid transaminase (EC 2.6.1.57) [Saccharomyces cerevisiae S288C ARO8, ARO9; Escherichia coli K-12 tyrB]; kynurenine-oxoglutarate transaminase (EC 2.6.1.7) [Homo sapiens AADAT, GOT2, KYAT1, KYAT3; Mus musculus Aadat, Got2, Kyat1, Kyat3; Saccharomyces cerevisiae S288C ARO9, BNA3]; glutamate-prephenate aminotransferase (EC 2.6.1.79) [Arabidopsis thaliana PAT]; histidinol-phosphate transaminase (EC 2.6.1.9) [Saccharomyces cerevisiae S288C HIS5; Escherichia coli K-12 hisC; Arabidopsis thaliana HISN6A, HISN6B; Bacillus subtilis subsp. subtilis str. 168 hisC]
   note: natural substrates
   ids: KEGG R00734; MetaCyc TYROSINE-AMINOTRANSFERASE-RXN; SABIO-RK 1097; BRENDA BR47696
2. L-arogenate + 2-oxoglutarate = prephenate + L-glutamate
   enzyme: aspartate transaminase (EC 2.6.1.1) [Homo sapiens GOT1L1, GOT1, GOT2; Mus musculus Got1l1, Got1, Got2; Saccharomyces cerevisiae S288C AAT2, AAT1; Escherichia coli K-12 aspC; Arabidopsis thaliana ASP1, ASP2, ASP3, ASP4, ASP5, PAT; Bacillus subtilis subsp. subtilis str. 168 aspB, yhdR]; aromatic-amino-acid transaminase (EC 2.6.1.57) [Saccharomyces cerevisiae S288C ARO8, ARO9; Escherichia coli K-12 tyrB]; aspartate-prephenate aminotransferase (EC 2.6.1.78) [Arabidopsis thaliana PAT]; glutamate-prephenate aminotransferase (EC 2.6.1.79) [Arabidopsis thaliana PAT]
   note: natural substrates
   ids: KEGG R07276; MetaCyc PREPHENATE-TRANSAMINE-RXN; SABIO-RK 9205; BRENDA BR48630
3. L-arogenate + NADP+ = L-tyrosine + NADPH + CO2 + H+
   enzyme: prephenate dehydrogenase (NADP+) (EC 1.3.1.13) [Saccharomyces cerevisiae S288C TYR1]; arogenate dehydrogenase (EC 1.3.1.43); arogenate dehydrogenase (NADP+) (EC 1.3.1.78) [Arabidopsis thaliana TYRAAT1, TYRAAT2]; arogenate dehydrogenase [NAD(P)+] (EC 1.3.1.79)
   note: NAD+ (ec 1.3.1.79, see R00732); natural substrates
   ids: KEGG R00733; MetaCyc RXN-14476,RXN-5682; SABIO-RK 1096; BRENDA BR48485
4. cyclo(L-tyrosyl-L-tyrosyl) + 2 reduced ferredoxin [iron-sulfur] cluster + 2 H+ + O2 = mycocyclosin + 2 oxidized ferredoxin [iron-sulfur] cluster + 2 H2O
   enzyme: mycocyclosin synthase (EC 1.14.19.70)
   note: natural substrates, generic, protein
   ids: MetaCyc RXN-14313; BRENDA BR50527
5. (E)-4-coumaroyl-CoA + (R)-3-(4-hydroxyphenyl)lactate = 4-coumarate + (R)-3-(4-hydroxyphenyl)lactoyl-CoA
   enzyme: 3-(aryl)acryloyl-CoA:(R)-3-(aryl)lactate CoA-transferase (EC 2.8.3.17)
   note: natural substrates
   ids: MetaCyc RXN-19897; BRENDA BR52901
6. UDP-glucose + 4-hydroxyphenylethanol = UDP + 4-hydroxyphenylethyl beta-D-glucoside
   enzyme:  (EC 2.4.1); phenol beta-glucosyltransferase (EC 2.4.1.35)
   note: natural substrates
   ids: KEGG R05083; MetaCyc RXN-12370; BRENDA BS322677
7. phloretate + electron-transfer flavoprotein = 4-coumarate + reduced electron-transfer flavoprotein
   enzyme: 3-(aryl)acrylate reductase (EC 1.3.8.15)
   note: natural substrates, protein
   ids: BRENDA BR52970
8. 2 4-hydroxyphenylpyruvate + O2 = 2 4-hydroxyphenylacetate + 2 CO2
   enzyme: 4-hydroxyphenylpyruvate oxidase (EC 1.2.3.13)
   note: natural substrates
   ids: KEGG R00042; MetaCyc 1.2.3.13-RXN; BRENDA BR29429
9. 4-hydroxyphenylpyruvate + O2 = homogentisate + CO2
   enzyme: 4-hydroxyphenylpyruvate dioxygenase (EC 1.13.11.27) [Homo sapiens HPD; Mus musculus Hpd; Arabidopsis thaliana HPD]
   note: multi-step reaction; natural substrates, multi-step reaction
   ids: KEGG R02521; MetaCyc 4-HYDROXYPHENYLPYRUVATE-DIOXYGENASE-RXN; SABIO-RK 2446; BRENDA BR37066
10. 4-hydroxyphenylpyruvate = 4-hydroxyphenylacetaldehyde + CO2
   enzyme: branched-chain-2-oxoacid decarboxylase (EC 4.1.1.72) [Saccharomyces cerevisiae S288C ARO10, PDC1, PDC5, PDC6, THI3]; indolepyruvate decarboxylase (EC 4.1.1.74) [Saccharomyces cerevisiae S288C ARO10, PDC1, PDC5, PDC6]; 4-hydroxyphenylpyruvate decarboxylase (EC 4.1.1.80) [Saccharomyces cerevisiae S288C ARO10]
   note: natural substrates
   ids: KEGG R03341; MetaCyc 4.1.1.80-RXN; BRENDA BR40592
11. prephenate + NAD+ = 4-hydroxyphenylpyruvate + CO2 + NADH + H+
   enzyme: prephenate dehydrogenase (EC 1.3.1.12) [Escherichia coli K-12 tyrA; Bacillus subtilis subsp. subtilis str. 168 tyrA]; prephenate dehydrogenase (NADP+) (EC 1.3.1.13) [Saccharomyces cerevisiae S288C TYR1]; arogenate dehydrogenase [NAD(P)+] (EC 1.3.1.79)
   note: natural substrates
   ids: KEGG R01728; MetaCyc PREPHENATEDEHYDROG-RXN; SABIO-RK 1839; BRENDA BR36797
12. L-tyrosine = tyramine + CO2
   enzyme: tyrosine decarboxylase (EC 4.1.1.25) [Arabidopsis thaliana TYRDC]; aromatic-L-amino-acid decarboxylase (EC 4.1.1.28) [Homo sapiens DDC; Mus musculus Ddc]
   note: natural substrates
   ids: KEGG R00736; MetaCyc TYROSINE-DECARBOXYLASE-RXN; SABIO-RK 1099; BRENDA BR286
13. L-tyrosine + H2O = phenol + pyruvate + NH3
   enzyme: tyrosine phenol-lyase (EC 4.1.99.2)
   note: natural substrates
   ids: KEGG R00728; MetaCyc TYROSINE-PHENOL-LYASE-RXN; BRENDA BR3380
14. L-tyrosine + pyruvate = 3-(4-hydroxyphenyl)-2-oxopropanoate + L-alanine
   enzyme: alanine-oxo-acid transaminase (EC 2.6.1.12); alanine-glyoxylate transaminase (EC 2.6.1.44) [Homo sapiens AGXT, AGXT2; Mus musculus Agxt, Agxt2; Saccharomyces cerevisiae S288C AGX1; Arabidopsis thaliana AGT2, AGT3, At3g08860, GGAT1, GGAT2, AGT1]; tyrosine transaminase (EC 2.6.1.5) [Homo sapiens TAT; Mus musculus Tat; Arabidopsis thaliana ISS1, TAT]; serine-pyruvate transaminase (EC 2.6.1.51) [Homo sapiens AGXT; Mus musculus Agxt; Arabidopsis thaliana AGT1]; phenylalanine(histidine) transaminase (EC 2.6.1.58)
   note: natural substrates
   ids: KEGG R09254; MetaCyc RXN3O-4157; SABIO-RK 9834; BRENDA BS353950
15. ATP + L-tyrosine + tRNATyr = AMP + diphosphate + L-tyrosyl-tRNATyr
   enzyme: tyrosine-tRNA ligase (EC 6.1.1.1) [Homo sapiens YARS1, YARS2; Mus musculus Yars1, Yars2; Saccharomyces cerevisiae S288C TYS1, MSY1; Escherichia coli K-12 tyrS; Arabidopsis thaliana At2g33840, At1g28350, EMB2768; Bacillus subtilis subsp. subtilis str. 168 tyrS1, tyrS2]
   note: natural substrates
   ids: KEGG R02918; SABIO-RK 354; BRENDA BR39
16. (R)-3-(4-hydroxyphenyl)lactoyl-CoA = (E)-4-coumaroyl-CoA + H2O
   enzyme: phenyllactyl-CoA dehydratase (EC 4.2.1.175)
   note: natural substrates
   ids: MetaCyc RXN-19898; BRENDA BR52948
17. homogentisate + O2 = 4-maleylacetoacetate
   enzyme: homogentisate 1,2-dioxygenase (EC 1.13.11.5) [Homo sapiens HGD; Mus musculus Hgd; Arabidopsis thaliana HGO]
   note: natural substrates
   ids: KEGG R02519; MetaCyc HOMOGENTISATE-12-DIOXYGENASE-RXN; SABIO-RK 2444; BRENDA BR40469
18. 4-hydroxyphenylacetaldehyde + NADH = 4-hydroxyphenylethyl alcohol + NAD+
   enzyme: alcohol dehydrogenase (EC 1.1.1.1) [Homo sapiens ADH1A, ADH1B, ADH1C, ADH6, ADH7, ADH5; Mus musculus Adh1, Adh7, Adh5; Saccharomyces cerevisiae S288C ADH1, ADH2, ADH3, ADH4, ADH5, SFA1; Escherichia coli K-12 yiaY, adhE, adhP, eutG, frmA; Arabidopsis thaliana ADH1, At1g22430, At1g22440, At1g32780, At1g64710, At4g22110, At5g24760, At5g42250, ADH2]; aldose reductase (EC 1.1.1.21) [Homo sapiens AKR1B1; Mus musculus Akr1b7, Akr1b8, Akr1b1; Saccharomyces cerevisiae S288C GRE3]; aryl-alcohol dehydrogenase (EC 1.1.1.90) [Homo sapiens ADH1B, ADH1C]
   note: natural substrates
   ids: KEGG R04304; MetaCyc RXN3O-4113; BRENDA BS187748_WOP
19. 2 L-tyrosyl-tRNATyr = 2 tRNATyr + cyclo(L-tyrosyl-L-tyrosyl)
   enzyme: cyclo(L-tyrosyl-L-tyrosyl) synthase (EC 2.3.2.21)
   note: natural substrates
   ids: SABIO-RK 16007; BRENDA BR50538
20. 4-Maleylacetoacetate = 4-fumarylacetoacetate
   enzyme: maleylacetoacetate isomerase (EC 5.2.1.2) [Homo sapiens GSTZ1; Mus musculus Gstz1]
   note: natural substrates
   ids: KEGG R03181; MetaCyc MALEYLACETOACETATE-ISOMERASE-RXN; BRENDA BR211
21. 4-fumarylacetoacetate + H2O = acetoacetate + fumarate
   enzyme: fumarylacetoacetase (EC 3.7.1.2) [Homo sapiens FAH; Mus musculus Fah; Arabidopsis thaliana FAH]
   note: natural substrates
   ids: KEGG R01364; MetaCyc FUMARYLACETOACETASE-RXN; BRENDA BR29548
Gene names in square brackets are Swiss-Prot proteins with that EC number.